Relations of Homo sapiens SSX4B in Comparative Toxicogenomics Database, through Pathway Commons

SSX4B is affected by benzo[a]pyrene [PMID 27901495]; bis(2-ethylhexyl) phthalate [PMID 31163220]; butanal [PMID 26079696]; propanal [PMID 26079696]; silicon dioxide [PMID 34973136]; temozolomide [PMID 31758290]; titanium dioxide [PMID 34973136].